A mathematical model

Component PKACII_RyR
  values: PKACII_RyRtot = 0.034 micromolar
  PKACII_RyR = PKACII_RyRtot + epsilon * RyR * PKACII_RyR / Ks_RyR_PKAC
Component PP1_RyR
  values: PP1_RyRtot = 0.034 micromolar
  PP1_RyR = PP1_RyRtot + epsilon * RyRp * PP1_RyR / Ks_RyR_PP1
Component PP2A_RyR
  values: PP2A_RyRtot = 0.034 micromolar
  PP2A_RyR = PP2A_RyRtot + epsilon * RyRp * PP2A_RyR / Ks_RyR_PP2A
Component RyR
  RyR = RyRtot + epsilon * RyR * PKACII_RyR / Ks_RyR_PKAC
Component RyRp
  RyRp = RyRptot + epsilon * RyRp * PP1_RyR / Ks_RyR_PP1 + epsilon * RyRp * PP2A_RyR / Ks_RyR_PP2A
Component RyRtot
  RyRtot = RyRsum - RyRptot
Component RyRptot
  values: RyRptot = 1 micromolar, kPKA_RyR = 54 first order rate constant, kPP1_RyR = 8.52 first order rate constant, kPP2A_RyR = 10.1 first order rate constant
  d(RyRptot)/dtime = kPKA_RyR * epsilon * RyR * PKACII_RyR / Ks_RyR_PKAC - (kPP1_RyR * epsilon * RyRp * PP1_RyR / Ks_RyR_PP1 + kPP2A_RyR * epsilon * RyRp * PP2A_RyR / Ks_RyR_PP2A)
Component KMrel
  values: KMrel0 = 1 micromolar
  KMrel = 1.64 / (1 + RyRptot / RyRsum) * KMrel0
Component TnI
  TnI = TnItot - TnIp
Component TnIp
  values: TnIp = 1 micromolar, kPKA_TnI = 54 first order rate constant, kPP2A_TnI = 10.1 first order rate constant, KM_PKA_TnI = 21 micromolar, KM_PP2A_TnI = 3 micromolar, PKAC = 1 micromolar, PP2A = 1 micromolar
  d(TnIp)/dtime = kPKA_TnI * PKAC * TnI / (KM_PKA_TnI + TnIp) - kPP2A_TnI * PP2A * TnIp / (KM_PP2A_TnI + TnIp)
Component KMTnC
  values: KMTnC0 = 1 micromolar
  KMTnC = (1 + 0.45 + TnIp / TnItot) * KMTnC0
Component kinetic_parameters
  values: epsilon = 10, RyRsum = 0.135 micromolar, Ks_RyR_PKAC = 21 micromolar, Ks_RyR_PP1 = 7 micromolar, Ks_RyR_PP2A = 4.1 micromolar, TnItot = 70 micromolar

This is Mechanistic systems models of cell signaling networks: a case study of myocyte adrenergic regulation (CellML model, repository biosimulations/biosimulations-physiome).

Publication: PMID 15142747

This CellML model runs in OpenCell (but not in COR due to the presence of circular equations - or DAEs) and the units are balanced. However it does not yet replicate the published results.
ABSTRACT: Signal transduction networks coordinate a wide variety of cellular functions, including gene expression, metabolism, and cell fate processes. Understanding biological networks quantitatively is a major challenge to post-genomic biology, and mechanistic systems models will be crucial for this task. Here, we review approaches towards developing mechanistic systems models of established cell signaling networks. The ability of mechanistic system models to generate testable biological hypotheses and experimental strategies is discussed. As a case study of model development and analysis, we examined the functional roles of phospholamban, the L-type calcium channel, the ryanodine receptor, and troponin I phosphorylation upon beta-adrenergic stimulation in the rat ventricular myocyte. Model analysis revealed that while protein kinase A-mediated phosphorylation of the ryanodine receptor greatly increases its calcium sensitivity, calcium autoregulation may adapt quickly by negating potential increases in contractility. Systematic combinations of in silico perturbations supported the conclusion that phospholamban phosphoregulation is the primary mechanism for increased sarcoplasmic reticulum load and calcium relaxation rate during beta-adrenergic stimulation, while both phospholamban and the L-type calcium channel contribute to increased systolic calcium. Combined with detailed experimental studies, mechanistic systems models will be valuable for developing a quantitative understanding of cell signaling networks.
The original paper reference is cited below:
Mechanistic systems models of cell signalling networks: a case study of nyocyte adrenergic regulation, Jeffrey J. Saucerman and Andrew D. McCulloch, 2000, Progress in Biophysics and Molecular Biology , 11, 369-391. PubMed ID: 15142747